codeine 3-O-demethylase
KEGG ortholog K14975
Symbol: CODM
EC: 1.14.11.32

Reactions catalysed:
* Thebaine + 2-Oxoglutarate + Oxygen <=> Oripavine + Formaldehyde + Succinate + CO2 (R05127)
* Codeine + 2-Oxoglutarate + Oxygen <=> Morphine + Formaldehyde + Succinate + CO2 (R09402)

Pathways:
* Isoquinoline alkaloid biosynthesis (map00950)
* Metabolic pathways (map01100)
* Biosynthesis of secondary metabolites (map01110)

Modules:
* Morphine biosynthesis, (S)-reticuline => morphine (M00944)

Functional classification:
* Enzymes > 1. Oxidoreductases > 1.14  Acting on paired donors, with incorporation or reduction of molecular oxygen > 1.14.11  With 2-oxoglutarate as one donor, and incorporation of one atom of oxygen into each donor > 1.14.11.32  codeine 3-O-demethylase

Cross-references:
* GO: 0102805

References:
* Hagel JM and Facchini PJ. Dioxygenases catalyze the O-demethylation steps of morphine biosynthesis in opium poppy. Nat Chem Biol 6:273-5 (2010) doi:10.1038/nchembio.317
